Reaction class: C2c-C5a:C2b+*-*+O5a:C1a+C2b-C1a+C2b
KEGG reaction class RC01330 (atom-type changes at the reaction centre, the different atoms and the matched atoms)

[Substrate-product pairs]
- beta-Carotene / beta-Ionone
- beta-Ionone / 9-cis-beta-Carotene
- all-trans-8'-Apo-beta-carotenal / 13-Apo-beta-carotenone
- all-trans-10'-Apo-beta-carotenal / 13-Apo-beta-carotenone

[Reactions]
- 9-cis-beta-Carotene + Oxygen <=> 9-cis-10'-Apo-beta-carotenal + beta-Ionone (R10557)
- beta-Carotene + Oxygen <=> all-trans-10'-Apo-beta-carotenal + beta-Ionone (R10559)
- all-trans-10'-Apo-beta-carotenal + Oxygen <=> 13-Apo-beta-carotenone + (2E,4E,6E)-4-Methylocta-2,4,6-trienedial (R10560)
- all-trans-8'-Apo-beta-carotenal + Oxygen <=> 13-Apo-beta-carotenone + 2,6-Dimethyldeca-2,4,6,8-tetraenedial (R11052)

[Orthologs]
- 9-cis-beta-carotene 9',10'-cleaving dioxygenase [EC:1.13.11.68] (K17912)
